MNXR163501: 12-hydroxyjasmonoyl-L-amino acid 12-hydroxylase

Reaction: [Reduced NADPH---hemoprotein reductase] (MNXM728239) + O2 (MNXM735438) + 12-Oxojasmonoyl-L-amino acid (MNXM743690) = [Oxidized NADPH---hemoprotein reductase] (MNXM729103) + 12-Hydroxy-12-oxojasmonoyl-L-amino acid (MNXM743689) + H2O (WATER)
Not balanced or not checked.
Compounds:
- [Reduced NADPH---hemoprotein reductase] (MNXM728239; keggC:C03024)
- O2 (MNXM735438; chebi:15379), O2, charge 0, SMILES O=O
- 12-Oxojasmonoyl-L-amino acid (MNXM743690; keggC:C21699), C14H18NO5*, charge 0, SMILES [*][C@H](NC(=O)C[C@H]1CCC(=O)[C@@H]1C/C=C\CC=O)C(=O)O
- [Oxidized NADPH---hemoprotein reductase] (MNXM729103; keggC:C03161)
- 12-Hydroxy-12-oxojasmonoyl-L-amino acid (MNXM743689; keggC:C21697), C14H18NO6*, charge 0, SMILES [*][C@H](NC(=O)C[C@H]1CCC(=O)[C@@H]1C/C=C\CC(=O)O)C(=O)O
- H2O (WATER; mnx:WATER), H2O, charge 0, SMILES [H]O[H]
EC numbers: 1.14.14.49 (12-hydroxyjasmonoyl-L-amino acid 12-hydroxylase)

The same reaction in each source database:
- KEGG R11809: 12-Oxojasmonoyl-L-amino acid + [Reduced NADPH---hemoprotein reductase] + Oxygen <=> 12-Hydroxy-12-oxojasmonoyl-L-amino acid + [Oxidized NADPH---hemoprotein reductase] + H2O
